Compound: Diethofencarb
KEGG compound C11077

Properties:
* Formula: C14H21NO4
* Exact mass: 267.1471
* Mol weight: 267.32

Classification:
* Pesticides > Pesticides > Fungicides > Carbamate fungicides

Cross-references:
* CAS: 87130-20-9
* PubChem: 13259
* ChEBI: 4520
* J-GLOBAL: J135.062E
